Organism: Homo sapiens
Source: OmniPath curated transcription factor targets

Targets, with the resources that list them (7):
- UGT2B17 (UDP glucuronosyltransferase family 2 member B17): CollecTRI, DoRothEA, DoRothEA-A, ExTRI, HOCOMOCO, HTRI, HTRIdb, NTNU.Curated, TRRUST; PMID 12065766
- VCP (valosin containing protein): CollecTRI, DoRothEA, TRRUST; PMID 19356220
- EMX2 (empty spiracles homeobox 2): CollecTRI, DoRothEA, SIGNOR, TRRUST; PMID 15494461
- FGF8 (fibroblast growth factor 8): CollecTRI, SIGNOR; PMID 10026229
- MEIS1 (Meis homeobox 1): CollecTRI, DoRothEA, JASPAR, TRRUST; PMID 24617557
- FMO3 (flavin containing dimethylaniline monoxygenase 3): CollecTRI, DoRothEA, GEREDB, TRRUST; PMID 17786630
- PF4 (platelet factor 4): CollecTRI, DoRothEA, TRRUST; PMID 12609849

Transcription factor: PBX2 (PBX homeobox 2)
